MNXR204230: reaction in the MetaNetX namespace

Reaction: L-lysine (MNXM1364268) + Apocarboxlase (no lys residue) (MNXM1563912) = Apocarboxylase (Lys residue) (MNXM1563913) + H(+) (MNXM1) + H2O (WATER)
Mass and charge balanced.
Compounds:
- L-lysine (MNXM1364268; chebi:32551), C6H15N2O2, charge 1, SMILES [NH3+]CCCC[C@H]([NH3+])C(=O)[O-]
- Apocarboxlase (no lys residue) (MNXM1563912; vmhM:apoC), CHNO*2, charge 0, SMILES [*]NC([*])=O
- Apocarboxylase (Lys residue) (MNXM1563913; vmhM:apoC_Lys), C7H13N3O2*2, charge 0, SMILES [*]NC(=O)[C@H](CCCCN)NC([*])=O
- H(+) (MNXM1; mnx:PROTON), H, charge 1, SMILES [H+]
- H2O (WATER; mnx:WATER), H2O, charge 0, SMILES [H]O[H]

The same reaction in each source database:
- VMH APOCF: Apocarboxlase (no lys residue) + L-lysine => Water + h + Apocarboxylase (Lys residue)
- VMH APOCFm: Apocarboxlase (no lys residue) + L-lysine => Water + h + Apocarboxylase (Lys residue)
